concanamycin A
Homo sapiens, Comparative Toxicogenomics Database, MeSH C036978

Concanamycin A results in increased expression of protein:
- F3 (PMID 25569083)
- HIF1A (PMID 25981168)

Concanamycin A results in increased expression of mRNA:
- BNIP3 (PMID 25981168)

Interactions in context:
- Lapatinib inhibits the reaction [concanamycin A results in increased expression of BNIP3 mRNA] (PMID 25981168)
- Lapatinib inhibits the reaction [concanamycin A results in increased expression of HIF1A protein] (PMID 25981168)
- [Lapatinib co-treated with concanamycin A] results in increased cleavage of PARP1 protein (PMID 25981168)

Effects on cell and tissue processes:
- [Lapatinib co-treated with concanamycin A] results in increased apoptotic process, in Lung, Cell Line, Tumor (PMID 25981168)
- [Lapatinib co-treated with concanamycin A] results in decreased cell population proliferation, in Lung, Cell Line, Tumor (PMID 25981168)
- concanamycin A results in decreased lysosomal lumen acidification, in Hep G2 Cells (PMID 32044396)
- [concanamycin A results in decreased lysosomal lumen acidification] which results in decreased susceptibility to 2-amino-14,16-dimethyloctadecan-3-ol, in Hep G2 Cells (PMID 32044396)
- concanamycin A results in increased lysosomal lumen pH elevation, in Hep G2 Cells (PMID 32044396)
- [concanamycin A results in increased lysosomal lumen pH elevation] which results in decreased susceptibility to 2-amino-14,16-dimethyloctadecan-3-ol, in Hep G2 Cells (PMID 32044396)
- concanamycin A inhibits the reaction [isobavachalcone results in decreased vacuole organization], in U937 Cells, Cytoplasm (PMID 30890322)
